lauryl gallate
Homo sapiens, Comparative Toxicogenomics Database, MeSH C008259

Lauryl gallate results in increased expression of mRNA:
- CXCL8, DNAJB4 (PMID 27965148)
- NOTCH3, PMAIP1 (PMID 20713136)

Interactions in context:
- lauryl gallate inhibits the reaction [IYD protein results in increased metabolism of Monoiodotyrosine] (PMID 33352258)
